Pathway figure: Nutrient-dependent control of autophagy through the TOR pathway
Paper: Eating on the fly. Thomas P. Neufeld, et al. Autophagy. ;4(5):557-562. PMC2749667, Figure 2
Automatic matches of the figure's words to Drosophila melanogaster gene names (unchecked): Akt, tor, mTor, S6k, Atg1

Caption: Nutrient-dependent control of autophagy through the TOR pathway. Amino acids, glucose and other nutrients stimulate the protein kinase activity of TOR within the multi-component TOR complex 1 (TORC1) through poorly characterized sensing and signaling mechanisms. Starvation leads to loss of TORC1 activity, relieving the inhibition of the protein kinase Atg1 and leading to induction of autophagy. Overlayed on this basic scheme are number of positive and negative feedback mechanisms. Reduced TORC1 signaling leads to loss of S6K activity, resulting in both a direct reduction in autophagy and an upregulation of insulin signaling. In addition, autophagy is intrinsically self-limiting, as the nutrients generated by autophagy can serve to activate TORC1 signaling. Mutual inhibition of TOR and Atg1 results in a self-reinforcing feedback loop that may amplify changes in nutrient signals. In addition, Akt activity is stimulated by the rapamycin-insensitive TOR complex 2, but how this complex is regulated is poorly understood. Not shown in this diagram are TOR-independent effects of nutrients and Atg1-independent effects of TOR on autophagy.
